MNXR114745: eicosanoyl-CoA:methylmalonyl-CoA C-acyltransferase (mycocerosate-forming)

Reaction: eicosanoyl-CoA + 4 methylmalonyl-CoA + 8 NADPH + Acyl-carrier protein = 4 CO2 + C32-Mycocerosyl-[acp] + 8 NADP(+) + 5 CoA + 4 H2O
Not balanced or not checked.
EC numbers: 2.3.1.111 (mycocerosate synthase)

The same reaction in each source database:
- KEGG R11450 (eicosanoyl-CoA:methylmalonyl-CoA C-acyltransferase (mycocerosate-forming)): Eicosanoyl-CoA + 4 Methylmalonyl-CoA + 8 NADPH + 8 H+ + Acyl-carrier protein <=> C32-Mycocerosyl-[acp] + 5 CoA + 4 CO2 + 8 NADP+ + 4 H2O
